MIP1 (SGD:S000005857)
GO-CAM causal activity model. Organism: Saccharomyces cerevisiae S288C.

Annotated activities:
- MIP1 has 3'-5' exonuclease activity [direct assay: PMID 20601675]
- MIP1 has DNA-directed DNA polymerase activity [direct assay: PMID 20601675]
- MIP1 acts in mitochondrial DNA replication [mutant phenotype: PMID 2684980]
- MIP1 acts in mitochondrial DNA catabolic process (part of cellular response to nitrogen starvation) [mutant phenotype: PMID 29519802]
Other statements:
- MIP1 (located in mitochondrion) [direct assay: PMID 10567545]